Organism: Mycobacterium leprae (strain TN)

Member: Trehalose-6-phosphate synthase, gene otsA (ML2254), UniProt Q50167, EC 2.4.1.15, 2.4.1.347
  ADP-alpha-D-glucose + D-glucose 6-phosphate = alpha,alpha-trehalose 6-phosphate + ADP + H(+) [RHEA:53880]
  CDP-alpha-D-glucose + D-glucose 6-phosphate = alpha,alpha-trehalose 6-phosphate + CDP + H(+) [RHEA:53884]
  GDP-alpha-D-glucose + D-glucose 6-phosphate = alpha,alpha-trehalose 6-phosphate + GDP + H(+) [RHEA:14605]
  TDP-alpha-D-glucose + D-glucose 6-phosphate = 5-methyl-UDP + alpha,alpha-trehalose 6-phosphate + H(+) [RHEA:53888]
  D-glucose 6-phosphate + UDP-alpha-D-glucose = alpha,alpha-trehalose 6-phosphate + UDP + H(+) [RHEA:18889]
  Function: Probably involved in the osmoprotection via the biosynthesis of trehalose and in the production of glycogen and alpha-glucan via the TreS-Pep2 branch involved in the biosynthesis of maltose-1-phosphate (M1P). Catalyzes the transfer of glucose from UDP-glucose (UDP-Glc) to D-glucose 6-phosphate (Glc-6-P) to form trehalose-6-phosphate. Probably also able to use ADP-Glc, CDP-Glc, GDP-Glc and TDP-Glc as glucosyl donors.
  Evidence for the pathway: by similarity
Member: Trehalose-phosphate phosphatase, gene otsB (ML0414), UniProt Q49734, EC 3.1.3.12
  alpha,alpha-trehalose 6-phosphate + H2O = alpha,alpha-trehalose + phosphate [RHEA:23420]
  Cofactors: Mg(2+)
  Function: Removes the phosphate from trehalose 6-phosphate to produce free trehalose.

Pathway: trehalose biosynthesis (glycan biosynthesis) in Mycobacterium leprae (strain TN).
